Sodium Chloride
Mus musculus, Comparative Toxicogenomics Database, MeSH D012965

Sodium Chloride results in increased expression of protein:
- Fosl1, Prl2c3, Slc2a1 (PMID 20025956)
- Nfat5, Nup88 (PMID 20823374)
- Hmox1 (PMID 11592956)
- Hspa1b (PMID 12085988)
- Ptgs2 (PMID 16024921)
- Sod2 (PMID 22718889)

Sodium Chloride results in increased expression of mRNA:
- Akr1b1, Slc5a3, Slc6a12 (PMID 23867654)
- Hmox1 (PMID 11592956)
- Hspa1b (PMID 12085988)
- Nfat5 (PMID 20823374)
- Ptgs2 (PMID 19782052)

Sodium Chloride results in increased phosphorylation of protein:
- Mapk1, Mapk3 (PMID 16024921)
- Egfr (PMID 21568938)

Sodium Chloride results in decreased expression of mRNA:
- Kcnj1, Slc12a1 (PMID 19782052)
- Fgf23 (PMID 37992803)

Sodium Chloride results in increased activity of protein:
- Casp3, Rac1 (PMID 15975986)

Sodium Chloride affects the localization of protein:
- Nfat5 (PMID 20823374)

Sodium Chloride deficiency results in increased expression of mRNA:
- REN (PMID 19474190)

Sodium Chloride results in decreased expression of protein:
- Scnn1g (PMID 34151709)

Interactions in context:
- [Acetaminophen co-treated with Sodium Chloride] results in decreased expression of ABCB11 mRNA (PMID 17934960)
- [Acetaminophen co-treated with Sodium Chloride] results in increased expression of ABCB1A mRNA (PMID 17934960)
- [Acetaminophen co-treated with Sodium Chloride] results in increased expression of ABCB1B mRNA (PMID 17934960)
- [Acetaminophen co-treated with Sodium Chloride] results in increased expression of ABCC1 mRNA (PMID 17934960)
- [Acetaminophen co-treated with Sodium Chloride] results in increased expression of ABCC2 mRNA (PMID 17934960)
- [Acetaminophen co-treated with Sodium Chloride] results in increased expression of ABCC3 mRNA (PMID 17934960)
- [Acetaminophen co-treated with Sodium Chloride] results in increased expression of ABCC4 mRNA (PMID 17934960)
- Lipopolysaccharides inhibits the reaction [Sodium Chloride results in increased expression of AKR1B1 mRNA] (PMID 23867654)
- [Sodium Chloride co-treated with Ethanol] results in increased expression of CALCA protein (PMID 18054007)
- CD38 gene mutant form promotes the reaction [[Desoxycorticosterone Acetate co-treated with Sodium Chloride] affects the localization of [NPHS2 protein co-treated with CDH3 protein]] (PMID 21992601)
- CD38 gene mutant form promotes the reaction [[Desoxycorticosterone Acetate co-treated with Sodium Chloride] affects the localization of [NPHS2 protein co-treated with TJP1 protein]] (PMID 21992601)
- CXCR2 gene mutant form inhibits the reaction [[Desoxycorticosterone Acetate co-treated with Sodium Chloride] results in increased expression of CD68 mRNA] (PMID 27678262)
- [Desoxycorticosterone Acetate co-treated with Sodium Chloride] results in increased expression of CD68 mRNA (PMID 27678262)
- [Desoxycorticosterone Acetate co-treated with Sodium Chloride] affects the localization of [NPHS2 protein co-treated with CDH3 protein] (PMID 21992601)
- CXCR2 gene mutant form inhibits the reaction [[Desoxycorticosterone Acetate co-treated with Sodium Chloride] results in increased expression of CYBA mRNA] (PMID 27678262)
- CXCR2 gene mutant form inhibits the reaction [[Desoxycorticosterone Acetate co-treated with Sodium Chloride] results in increased expression of CYBB mRNA] (PMID 27678262)
- CXCR2 gene mutant form inhibits the reaction [[Desoxycorticosterone Acetate co-treated with Sodium Chloride] results in increased expression of IL1B mRNA] (PMID 27678262)
- CXCR2 gene mutant form inhibits the reaction [[Desoxycorticosterone Acetate co-treated with Sodium Chloride] results in increased expression of IL6 mRNA] (PMID 27678262)
- CXCR2 gene mutant form inhibits the reaction [[Desoxycorticosterone Acetate co-treated with Sodium Chloride] results in increased expression of NOX1 mRNA] (PMID 27678262)
- CXCR2 gene mutant form inhibits the reaction [[Desoxycorticosterone Acetate co-treated with Sodium Chloride] results in increased expression of NOX4 mRNA] (PMID 27678262)
- CXCR2 gene mutant form inhibits the reaction [[Desoxycorticosterone Acetate co-treated with Sodium Chloride] results in increased expression of TNF mRNA] (PMID 27678262)
- CXCR2 gene mutant form inhibits the reaction [[Desoxycorticosterone Acetate co-treated with Sodium Chloride] results in increased expression of VCAM1 mRNA] (PMID 27678262)
- [Desoxycorticosterone Acetate co-treated with Sodium Chloride] results in increased expression of CYBA mRNA (PMID 27678262)
- [Desoxycorticosterone Acetate co-treated with Sodium Chloride] results in increased expression of CYBB mRNA (PMID 27678262)
- [Desoxycorticosterone Acetate co-treated with Sodium Chloride] results in increased expression of DES protein (PMID 21992601)
- [19-oxo-11-deoxycorticosterone acetate co-treated with Potassium Chloride co-treated with Sodium Chloride] affects the activity of EDNRA protein (PMID 18516094)
- 2-(2-amino-3-methoxyphenyl)-4H-1-benzopyran-4-one inhibits the reaction [Sodium Chloride results in increased phosphorylation of EGFR protein] (PMID 21568938)
- N-(2(R)-2-(hydroxamidocarbonylmethyl)-4-methylpentanoyl)-L-tryptophan methylamide inhibits the reaction [Sodium Chloride results in increased phosphorylation of EGFR protein] (PMID 21568938)
- RTKI cpd inhibits the reaction [Sodium Chloride results in increased phosphorylation of EGFR protein] (PMID 21568938)
- Wortmannin inhibits the reaction [Sodium Chloride results in increased phosphorylation of EGFR protein] (PMID 21568938)
- GJA5 affects the reaction [Sodium Chloride deficiency results in increased expression of REN mRNA] (PMID 19474190)
- [Desoxycorticosterone Acetate co-treated with Sodium Chloride] results in increased expression of IL1B mRNA (PMID 27678262)
- [Desoxycorticosterone Acetate co-treated with Sodium Chloride] results in increased expression of IL6 mRNA (PMID 27678262)
- myxothiazol inhibits the reaction [Sodium Chloride inhibits the reaction [Lipopolysaccharides results in increased expression of IL6 mRNA]] (PMID 23867654)
- Rotenone inhibits the reaction [Sodium Chloride inhibits the reaction [Lipopolysaccharides promotes the reaction [NFAT5 protein binds to IL6 promoter]]] (PMID 23867654)
- Rotenone inhibits the reaction [Sodium Chloride inhibits the reaction [Lipopolysaccharides results in increased expression of IL6 mRNA]] (PMID 23867654)
- Rotenone inhibits the reaction [Sodium Chloride inhibits the reaction [Lipopolysaccharides results in increased expression of IL6 protein]] (PMID 23867654)
- Sodium Chloride inhibits the reaction [Lipopolysaccharides promotes the reaction [NFAT5 protein binds to IL6 promoter]] (PMID 23867654)
- Sodium Chloride inhibits the reaction [Lipopolysaccharides results in increased expression of IL6 mRNA] (PMID 23867654)
- Sodium Chloride inhibits the reaction [Lipopolysaccharides results in increased expression of IL6 protein] (PMID 23867654)
- Acetylcysteine inhibits the reaction [Sodium Chloride results in increased phosphorylation of MAPK1 protein] (PMID 16024921)
- Reactive Oxygen Species affects the reaction [Sodium Chloride results in increased phosphorylation of MAPK1 protein] (PMID 16024921)
- Sodium Chloride results in decreased phosphorylation of and results in decreased activity of MAPK1 protein (PMID 15975986)
- Sodium Chloride results in increased phosphorylation of and results in increased activity of MAPK14 protein (PMID 15975986)
- Acetylcysteine inhibits the reaction [Sodium Chloride results in increased phosphorylation of MAPK3 protein] (PMID 16024921)
- Reactive Oxygen Species affects the reaction [Sodium Chloride results in increased phosphorylation of MAPK3 protein] (PMID 16024921)
- Sodium Chloride results in decreased phosphorylation of and results in decreased activity of MAPK3 protein (PMID 15975986)
- 2-bromoethylamine inhibits the reaction [Sodium Chloride affects the localization of NFAT5 protein] (PMID 20823374)
- 2-bromoethylamine inhibits the reaction [Sodium Chloride results in increased expression of NFAT5 mRNA] (PMID 20823374)
- 2-bromoethylamine inhibits the reaction [Sodium Chloride results in increased expression of NFAT5 protein] (PMID 20823374)
- Lipopolysaccharides promotes the reaction [Sodium Chloride affects the localization of NFAT5 protein] (PMID 23867654)
- Lipopolysaccharides promotes the reaction [Sodium Chloride results in increased expression of NFAT5 mRNA] (PMID 23867654)
- Sodium Chloride promotes the reaction [Lipopolysaccharides affects the localization of NFAT5 protein] (PMID 23867654)
- Sodium Chloride promotes the reaction [Lipopolysaccharides results in increased expression of NFAT5 mRNA] (PMID 23867654)
- [Desoxycorticosterone Acetate co-treated with Sodium Chloride] results in increased expression of NOX1 mRNA (PMID 27678262)
- [Desoxycorticosterone Acetate co-treated with Sodium Chloride] results in increased expression of NOX4 mRNA (PMID 27678262)
- [Desoxycorticosterone Acetate co-treated with Sodium Chloride] affects the localization of [NPHS2 protein co-treated with TJP1 protein] (PMID 21992601)
- [Desoxycorticosterone Acetate co-treated with Sodium Chloride] results in increased expression of NPHS2 protein (PMID 21992601)
- [Guanosine Triphosphate co-treated with Sodium Chloride] results in decreased activity of POMC protein modified form (PMID 2550106)
- [Guanylyl Imidodiphosphate co-treated with Sodium Chloride] results in decreased activity of POMC protein modified form (PMID 2550106)
- Acetylcysteine inhibits the reaction [Sodium Chloride results in increased expression of PTGS2 protein] (PMID 16024921)
- Carbonyl Cyanide m-Chlorophenyl Hydrazone inhibits the reaction [Sodium Chloride results in increased expression of PTGS2 protein] (PMID 16024921)
- diphenyleneiodonium inhibits the reaction [Sodium Chloride results in increased expression of PTGS2 protein] (PMID 16024921)
- Reactive Oxygen Species affects the reaction [Sodium Chloride results in increased expression of PTGS2 protein] (PMID 16024921)
- Rotenone inhibits the reaction [Sodium Chloride results in increased expression of PTGS2 protein] (PMID 16024921)
- TEMPO inhibits the reaction [Sodium Chloride results in increased expression of PTGS2 protein] (PMID 16024921)
- Thenoyltrifluoroacetone inhibits the reaction [Sodium Chloride results in increased expression of PTGS2 protein] (PMID 16024921)
- REN enhancer mutant form results in decreased susceptibility to [Sodium Chloride deficiency co-treated with Enalapril] (PMID 17846348)
- [Sodium Chloride deficiency co-treated with Enalapril] results in increased expression of REN mRNA (PMID 17846348)
- [Acetaminophen co-treated with Sodium Chloride] results in decreased expression of SLC10A1 mRNA (PMID 17934960)
- SLC12A1 protein affects the transport of Sodium Chloride (PMID 8617496)
- Allopurinol inhibits the reaction [Lipopolysaccharides inhibits the reaction [Sodium Chloride results in increased expression of SLC5A3 mRNA]] (PMID 23867654)
- Lipopolysaccharides inhibits the reaction [Sodium Chloride results in increased expression of SLC5A3 mRNA] (PMID 23867654)
- myxothiazol inhibits the reaction [Sodium Chloride results in increased expression of SLC5A3 mRNA] (PMID 23867654)
- Lipopolysaccharides inhibits the reaction [Sodium Chloride results in increased expression of SLC6A12 mRNA] (PMID 23867654)
- [Acetaminophen co-treated with Sodium Chloride] results in decreased expression of SLCO1A1 mRNA (PMID 17934960)
- [Acetaminophen co-treated with Sodium Chloride] results in decreased expression of SLCO1B2 mRNA (PMID 17934960)
- Acetylcysteine inhibits the reaction [Sodium Chloride results in increased expression of SOD2 protein] (PMID 22718889)
- [Desoxycorticosterone Acetate co-treated with Sodium Chloride] results in increased expression of TNF mRNA (PMID 27678262)
- Sodium Chloride results in increased phosphorylation of and affects the localization of TRP53 protein (PMID 15975986)
- 1,2-bis(2-aminophenoxy)ethane N,N,N',N'-tetraacetic acid acetoxymethyl ester inhibits the reaction [resiniferatoxin inhibits the reaction [[Sodium Chloride co-treated with benzamil] results in increased activity of TRPV1 protein]] (PMID 19553475)
- 1,2-bis(2-aminophenoxy)ethane N,N,N',N'-tetraacetic acid acetoxymethyl ester promotes the reaction [resiniferatoxin promotes the reaction [[Sodium Chloride co-treated with benzamil] results in increased activity of TRPV1 protein]] (PMID 19553475)
- Calcium Chloride inhibits the reaction [resiniferatoxin affects the reaction [[Sodium Chloride co-treated with benzamil] results in increased activity of TRPV1 protein]] (PMID 19553475)
- Ionomycin promotes the reaction [Calcium Chloride inhibits the reaction [resiniferatoxin affects the reaction [[Sodium Chloride co-treated with benzamil] results in increased activity of TRPV1 protein]]] (PMID 19553475)
- resiniferatoxin inhibits the reaction [[Sodium Chloride co-treated with benzamil] results in increased activity of TRPV1 protein] (PMID 19553475)
- resiniferatoxin promotes the reaction [[Sodium Chloride co-treated with benzamil] results in increased activity of TRPV1 protein] (PMID 19553475)
- [Sodium Chloride co-treated with benzamil] results in increased activity of TRPV1 protein (PMID 19553475)
- TRPV1 protein alternative form affects the susceptibility to Sodium Chloride (PMID 15146042)
- [Desoxycorticosterone Acetate co-treated with Sodium Chloride] results in increased expression of VCAM1 mRNA (PMID 27678262)

Effects on cell and tissue processes:
- CXCR2 gene mutant form inhibits the reaction [[Desoxycorticosterone Acetate co-treated with Sodium Chloride] results in increased positive regulation of superoxide anion generation], in Aorta (PMID 27678262)
- [Desoxycorticosterone Acetate co-treated with Sodium Chloride] results in increased positive regulation of superoxide anion generation, in Aorta (PMID 27678262)
- Sodium Chloride results in increased reactive oxygen species metabolic process, in Macrophages, Cell Line (PMID 23867654)
